Pathway figure: The core components of the mammalian Hippo signalling pathway
Paper: The Cross-Talk Between the TNF-α and RASSF-Hippo Signalling Pathways. Delvac Oceandy, et al. Int J Mol Sci. 2019 May;20(9):2346. PMC6539482, F1
Possible Homo sapiens genes, matched automatically to the figure's text: MST1, SAV1, LATS1, LATS2

Caption: The core components of the mammalian Hippo signalling pathway. When active (left) Mammalian Ste20-like kinases (MST kinases) phosphorylate Salvador (SAV1) and downstream MOB kinase activator 1 (MOB1) and Large tumour suppressor (LATS) kinases, leading to phosphorylation and degradation of Yes-associated protein (YAP). When upstream kinases are inactive (right), non-phosphorylated YAP resides in the nucleus and binds to transcription factors to promote pro-survival and anti-apoptotic gene transcription.
